Biosynthesis of collismycin A in Streptomyces sp. CS40

Organism: Streptomyces sp. CS40 (NCBI taxon 1068630)
Biosynthetic class: NRPS, Type I; PKS, Type I
Locus: HE575208.1. Evidence linking the locus to the compound: Knock-out studies
Annotation: completeness complete, quality questionable.

Compounds
- collismycin A: C13H13N3O2S, 275.0728 Da; SMILES COC1=C(/C(=C\N=O)/NC(=C1)C2=CC=CC=N2)SC; bioactivity: antibacterial, antifungal, neuroprotective; structure evidence: NMR [doi:10.1016/j.chembiol.2012.01.014]; database ids npatlas:NPA020595

Assembly line
Module 0 on clmP (PKS trans at starter): ACP
Module 1 on clmN1 (PKS modular): ketosynthase - acyltransferase - ACP
Module 2 on clmN1 (NRPS type1): condensation (Heterocyclization) - adenylation selecting cysteine [Sequence-based prediction] - epimerase
Module 3 on clmN2 (NRPS type1): condensation - adenylation selecting leucine

Genes, in cluster order
- CCC55901.1: hypothetical protein. predicted role: regulatory; domains Pkinase
- clmR1 (CCC55902.1): putative TetR transcriptional regulator. predicted role: regulatory
- clmT1 (CCC55903.1): putative ABC transporter, ATPase and permease component. predicted role: transport
- clmT2 (CCC55904.1): putative ABC transporter, ATPase and permease component. predicted role: transport
- clmT3 (CCC55905.1): putative ABC transporter, solute binding protein. predicted role: transport
- clmT4 (CCC55906.1): putative ABC transporter, permease component. predicted role: transport
- clmT5 (CCC55907.1): putative ABC tarnsporter, ATP-binding protein. predicted role: transport
- clmR2 (CCC55908.1): LuxR family transcriptional regulator. predicted role: regulatory
- clmM2 (CCC55909.1): O-methyltransferase. predicted role: biosynthetic, additional
- clmD2 (CCC55910.1): putative dehydrogenase. predicted role: biosynthetic, additional
- clmAT (CCC55911.1): putative aminotransferase. predicted role: biosynthetic, additional; domain order Aminotran_3
- clmM1 (CCC55912.1): S-Methyltransferase. predicted role: biosynthetic, additional
- clmG1 (CCC55913.1): GriD-like dehydrogenase component. predicted role: biosynthetic, additional; domains Aldedh
- clmG2 (CCC55914.1): GriC-like dehydrogenase component. predicted role: biosynthetic, additional; domain order AMP-binding
- clmM (CCC55915.1): putative FAD dependent monooxygenase. predicted role: biosynthetic, additional
- clmAH (CCC55916.1): amidohydrolase
- clmAL (CCC55917.1): putative acyl CoA ligase. predicted role: biosynthetic, additional; domain order AMP-binding
- clmP (CCC55918.1): putative free-standing acyl carrier protein. predicted role: biosynthetic, additional; domains PP-binding
- clmL (CCC55919.1): L-Lysine 2-aminotransferase. predicted role: biosynthetic, additional; domains DegT_DnrJ_EryC1, Aminotran_1_2
- clmS (CCC55920.1): monomeric sarcosine oxidase. predicted role: biosynthetic, additional; domains DAO
- clmN1 (CCC55921.1): non-ribosomal peptide synthetase/polyketide synthase hybrid protein. predicted role: biosynthetic; domain order PKS_KS(Hybrid-KS) - PKS_AT - PCP - Heterocyclization - AMP-binding - PCP - NRPS-COM_Cterm
- clmN2 (CCC55922.1): putative non-ribosomal peptide synthetase. predicted role: biosynthetic; domain order NRPS-COM_Nterm - Condensation_DCL - AMP-binding - PCP
- clmD1 (CCC55923.1): putative acyl-CoA dehydrogenase. predicted role: biosynthetic, additional; domains Acyl-CoA_dh_N, Acyl-CoA_dh_M, Acyl-CoA_dh_1
- clmT (CCC55924.1): putative type II thioesterase. predicted role: biosynthetic, additional; domain order Thioesterase
- CCC55925.1: hypothetical protein. predicted role: biosynthetic, additional; domains p450
- CCC55926.1: hypothetical protein
- CCC55927.1: hypothetical protein. predicted role: biosynthetic; domain order AMP-binding - nMT - PCP - Condensation_LCL

References: PMID 22444595, doi:10.1016/j.chembiol.2012.01.014